EC 2.3.1.77: triacylglycerol--sterol O-acyltransferase

Reaction catalysed:
- a 3beta-hydroxysteroid + a triacylglycerol = a 3beta-hydroxysteroid ester + a diacylglycerol
Comments:
- Tripalmitoylglycerol can act as donor, and, more slowly, other triacylglycerols containing C6 to C22 fatty acids.
- The best acceptors are 3beta-hydroxysteroids with a planar ring system.
Class: Transferases (EC 2.-.-.-) > Acyltransferases (EC 2.3.-.-) > Transferring groups other than amino-acyl groups (EC 2.3.1.-)
Rhea reactions: a 3beta-hydroxysteroid + a triacylglycerol = a 3beta-hydroxysteroid ester + a diacylglycerol (RHEA:16897)
